# Sprn, shadow of prion protein homolog (zebrafish) (Rattus norvegicus)

Lipid-related gene in the LIPID MAPS Proteome Database (LMP013613). Gene ID 541462. UniProt Q5BIV7.

Map Location: 1q41
GO function: nucleic acid binding (IEA)
GO process: protein import into nucleus (IEA)
GO component: anchored component of membrane (IEA); cytosol (IEA); nucleolus (IEA); plasma membrane (IEA); vesicle (IEA)
Domains: Shadoo